SUN1
Type: protein
Organism: Homo sapiens
Identifier: O94901
Protein name: SUN domain-containing protein 1

Targets:
1. SUN1 up-regulates the activity of MAJIN by binding; acting in LINC complex; target in TTM complex. PMID 33015044
2. SUN1 up-regulates the activity of NUP153 by binding; acting in LINC complex; target in NPC. PMID 28831067
3. SUN1 up-regulates the activity of NXF1 by binding; acting in LINC complex. PMID 28831067
4. SUN1 up-regulates the activity of SPDYA by binding; acting in TTM complex. PMID 33015044
5. SUN1 up-regulates the activity of TERB1 by binding; acting in LINC complex; target in TTM complex. PMID 33015044
6. SUN1 is a component of LINC complex (complex). PMID 24481844